ELP5 (chromosome 17 open reading frame 81)
Signalling relations curated in SPIKE. Organism: Homo sapiens.

- Upstream: MYC activates (+) ELP5 by transcription regulation. MYC putative target genes [Zeller 2006, PMID 17093053]
- Interacts with: ATXN1 (Y2H) [PMID 16713569, 17145710]